C.elegans pot-1 and pot-2
Organism: Caenorhabditis elegans
Type: Gene Ontology causal activity model
Gene products: pot-1, pot-2

Activities:
1. C-rich strand telomeric DNA binding, enabled by pot-1 [PMID 18329362]
   occurs in: chromosome, telomeric region [PMID 18329362]
   part of: telomere maintenance [PMID 18329362]
2. G-rich strand telomeric DNA binding, enabled by pot-2 [PMID 18329362]
   occurs in: chromosome, telomeric region [PMID 18329362]
   part of: telomere maintenance [PMID 18329362]